Candidate Homo sapiens genes, from OCR of the figure and alias matching: LOX, ACO1, ABI1, NPR1

Caption: Abscisic acid (ABA), ethylene (ET), salicylic acid (SA), and jasmonic acid (JA) are representative plant hormones and are known to respond to various stimuli. Orange and blue boxes show representative hormone-related genes with homology to those in Arabidopsis thaliana (). Orange boxes indicate biosynthetic products; blue boxes indicate genes that suppress hormone pathways. Asterisks (*) indicate temporally expressed genes with p-values of <0.05 and false discovery rate values of <0.05. ABA pathway: SDR, short-chain dehydrogenase/reductase; ABA3, abscisic acid deficient 3; ET pathway: ACO1, 1-aminocyclopropane-1-carboxylate oxidase; ACS1, arabidopsis cysteine synthase 1; EIN2, ethylene insensitive 2; PDF1, plant defensin 1; CTR1, constitutive triple response 1; ERF4, ethylene response factor4; SA pathway: PAL, phenylalanine ammonia-lyase; SID2, salicylic acid induction deficient 2; EDR1, enhanced disease resistance 1; NPR1, nonexpressor of pathogenesis-related genes 1; JA pathway: AOC, allene oxide cyclase; VSP, vegetative storage protein; JAL1, jasmonate resistance long hypocotyl 1. WRKY is a transcription factor.
Paper: Transcriptome Analysis of Plant Hormone-Related Tomato (Solanum lycopersicum) Genes in a Sunlight-Type Plant Factory. Yusuke Tanigaki, et al. PLoS One. 2015;10(12):e0143412. PMC4666670, F4
Pathway figure: Transcriptome Analysis of Plant Hormone-Related Tomato (Solanum lycopersicum) Genes in a Sunlight-Type Plant Factory
